Reaction: 1,2-diacyl-sn-glycerol 3-phosphate + phosphate = diacylglycerol-pyrophosphate + H2O
Not balanced or not checked.
Compounds:
- 1,2-diacyl-sn-glycerol 3-phosphate (MNXM1107828; seedM:cpd11422), C5H5O8P*2, charge -2, SMILES [*]C(=O)OCC(COP(=O)([O-])[O-])OC([*])=O
- phosphate (MNXM9; chebi:43474), HO4P, charge -2, SMILES [H]OP(=O)([O-])[O-]
- diacylglycerol-pyrophosphate (MNXM91563; seedM:cpd15229)
- H2O (WATER; mnx:WATER), H2O, charge 0, SMILES [H]O[H]

The same reaction in each source database:
- ModelSEED: H2O + diacylglycerol-pyrophosphate = Phosphate + 2 H+ + 1,2-diacyl-sn-glycerol 3-phosphate

Names: Lipid phosphate phosphatase 1; LPP1

Source identifiers: ModelSEED rxn13024
MetaNetX MNXR137294
